Relations of Homo sapiens MIR3175 in Comparative Toxicogenomics Database, through Pathway Commons

MIR3175 is affected by paraquat [PMID 25314302]; sodium arsenite [PMID 28972549].